Transforming growth factorB in tumour development
Transforming growth factor-β in tumour development. Charles B. Trelford, et al. Front Mol Biosci. 2022;9:991612. PMC9577372, F2

Canonical (Smad-dependent) and non-canonical (Smad-independent) TGFβ signalling. (A) Transforming growth factor-β (TGFβ) receptor type III (TGFβRIII) presents TGFβ to the type II receptor (TGFβRII). The TGFβ-TGFβRII complex phosphorylates TGFβ receptor type I (TGFβRI), which in turn phosphorylates R-Smads, Smad2 or Smad3. Phosphorylated Smad2/3 are released from the Smad anchor for receptor activation (SARA) protein, and translocate into the nucleus or form heterodimers/heterotrimers with Smad4 prior to nuclear translocation. Once in the nucleus, Smads function as transcription factors or interact with other transcription factors to regulate gene expression. Examples of genes regulated by Smads include, cyclin-dependent kinases (CDKs), Snail Family Transcriptional Repressor 1 and 2 (SNAIL/SLUG), Zinc Finger E-box Binding Homeobox one and 2 (ZEB1/ZEB2), Twist-related Protein 1 (TWIST1), Forkhead box C2 (FOXC2), Forkhead box A1 (FOXA1), Forkhead box A2 (FOXA2), Paired-related Homeobox 1 (PRX1), High Mobility Group AT-hook 2 (HMGA2), and SMAD7—which in turn dampens TGFβ signal transduction. (B) In non-canonical transforming growth factor-β (TGFβ) signalling, TGFβ receptor type I (TGFβRI) phosphorylates numerous downstream signalling molecules including TGFβ-activated kinase 1 (TAK1), src homology domain containing protein A (ShcA), and phosphoinositide 3-kinase (PI3K). Although partitioning defective six homolog (Par6) binds to TGFβRI, it is phosphorylated by TGFβRII. TGFβRI kinase activity is also important for Ras homolog family member A (RhoA) and cell division control protein 42 (CDC42) activation. The Par6/CDC42/RhoA pathway regulates adherens junctions, tight junctions, and stress fiber formation. PI3K phosphorylates protein kinase B (AKT), which inhibits Forkhead box O (FoxO) transcription factors that regulate genes responsible for DNA repair, cell cycle arrest, survival, and T-lymphocyte function. AKT also regulates cell growth, proliferation, motility, and survival by activating mechanistic target of rapamycin (mTOR). After ShcA is phosphorylated, it forms a complex with growth factor receptor bound 2 (Grb2) and sons of sevenless (Sos) to phosphorylate membrane bound Ras. This initiates a signalling cascade involving mitogen-activated protein kinase kinase (Raf), mitogen-activated protein kinase (MEK), and extracellular signal-regulated kinase 1 (ERK1). ERK1 upregulates activator protein 1 (AP1) and E-twenty-six Like-1 Protein (ELK1) transcription factors. AP1 upregulates genes that regulate differentiation, proliferation, and apoptosis, whereas ELK1 upregulates genes involved with cell-cell attachments, cell-extracellular matrix (ECM) attachments, and motility. TGFβRI phosphorylation promotes lysine (K)63-linked polyubiquitination of tumour necrosis factor receptor-associated factor 6 (TRAF6). TRAF6 forms a complex with TAK1 binding protein two and 3 (TAB2 and TAB3) to recruit TAK1. TGFβRI phosphorylates TAK1, which initiates signalling cascades that phosphorylate mitogen-activated protein kinase 3/6 (MKK3/6). MKK3/6 phosphorylates c-Jun amino-terminal kinase (JNK) and p38 MAPK. JNK regulates c-Jun and AP1 transcription factors, whereas p38 MAPK regulates activating transcription factor 2 (ATF2), p53, and ELK1 transcription factors. cJun upregulates genes involved with proliferation and survival, whereas ATF2 upregulates genes that modulate development, motility, apoptosis, and inflammation.

Automatic matches of the figure's words to Homo sapiens gene names (unchecked): TGFBR3, SMAD2, SMAD3, TGFBR1, SMAD4, SMAD7, CDC42, RHOA, FOXC2, ZEB2, TWIST1, ZEB1, HMGA2, FOXA1, FOXA2, ELK1, ATF2, GRB2, TRAF6, TAB2
Automatic matches of the figure's words to Mus musculus gene names (unchecked): Tgfbr3, Smad2, Smad3, Tgfbr2, Tgfbr1, Smad4, Smad7, Cdc42, Rhoa, Foxc2, Zeb2, Twist1, Zeb1, Hmga2, Foxa1, Foxa2, Elk1, Atf2, ras, Grb2, Traf6, Tab2
